Automatic matches of the figure's words to Homo sapiens gene names (unchecked): NIN, ULK1, ATG5
Automatic matches of the figure's words to Mus musculus gene names (unchecked): Nin, Ulk1, Atg5

Caption: Complexity of interactions between the cGAS–STING signalling pathway and autophagy. The autophagy process involves five key steps: (1) initiation, (2) nucleation, (3) elongation, (4) autophagosome formation, and (5) degradation. cGAS–STING activation can initiate autophagy and the subsequent five key steps, which triggers its own degradation. After autophagy initiation, cGAS–STING is ubiquitinated and binds p62. These factors are then packaged into autophagosomes and terminally sorted to lysosomes, and each step is regulated by specific ATG proteins, as highlighted, or explicit proteins, such as the ULK1, Beclin-1, P13P, and LC3 conjugation systems
Paper: Emerging role of STING signalling in CNS injury: inflammation, autophagy, necroptosis, ferroptosis and pyroptosis. Xinli Hu, et al. J Neuroinflammation. 2022;19:242. PMC9531511, F2
Pathway figure: Emerging role of STING signalling in CNS injury: inflammation, autophagy, necroptosis, ferroptosis and pyroptosis
